Caption: EPM: Epimorphin. Unlike the control groups on PLL, cell contact with EPM showed a rapid induction of focal adhesions of which αvβ1 integrin, the EPM receptor, is one of the components. Our results showed that EPM had an effect on stress fiber alignment, MO and bile duct-like structure formation, when compared with the PLL control. Proof of the effects on MO and DF were given in our EPM neutralizing experiments. FA: Focal adhesion. Stress fibers in the cytoplasm are connected to the β1 integrin-containing FA on the cellular membrane. Our data and those of others suggest that blockade of αvβ1 integrin results in disoriented spindles and a loss of key processes in cyst formation . FAK and Src, as components of focal adhesion, are downstream molecules in the EPM biochemical signaling pathway . SF: Stress fiber. The guidance of MO by a patterned EPM protein can be blocked by La-A, which suggests an important role of SFO in guiding the mitosis orientation of WB cells. The fact that the high correlation between MO and the uniaxial static stretch direction can be blocked by La-A provides additional evidence that the SFO determines MO. Disassembly of stress fibers can also block the duct formation induced by EPM. MO: Mitosis orientation. Radisky et al. proposed that EPM might be involved in duct formation by guiding MO . The present study shows that all MO blockers used in our experiments (EPM neutralizing antibody, β1 integrin neutralizing antibody, and La-A) can also suppress the bile duct-like structure formation induced by EPM. DF: Duct formation. In vivo results demonstrated that EPM is involved in bile duct formation in CCl4-injured or healthy adult mice (). Our analysis indicates that these ducts are biliary ducts rather than hepatocytic ducts ().
Paper: Epimorphin Regulates Bile Duct Formation via Effects on Mitosis Orientation in Rat Liver Epithelial Stem-Like Cells. Junnian Zhou, et al. PLoS One. 2010;5(3):e9732. PMC2840022, F5
Pathway figure: Epimorphin Regulates Bile Duct Formation via Effects on Mitosis Orientation in Rat Liver Epithelial Stem-Like Cells
